MNXR118318: glycerol-3-phosphate 1-O-acyltransferase

Reaction: sn-glycerol 3-phosphate + an acyl-CoA = CoA + a 1-acyl-sn-glycero-3-phosphate
Not balanced or not checked.
Compounds:
- sn-glycerol 3-phosphate (MNXM66; chebi:57597), C3H7O6P, charge -2, SMILES O=P([O-])([O-])OC[C@H](O)CO
- an acyl-CoA (MNXM729253; metacycM:ACYL-COA), C22H31N7O17P3S*, charge -4, SMILES [*]C(=O)SCCNC(=O)CCNC(=O)[C@H](O)C(C)(C)COP(=O)([O-])OP(=O)([O-])OC[C@H]1O[C@@H](N2C=NC3=C2N=CN=C3N)[C@H](O)[C@@H]1OP(=O)([O-])[O-]
- CoA (MNXM727276; chebi:57287), C21H32N7O16P3S, charge -4, SMILES CC(C)(COP(=O)([O-])OP(=O)([O-])OC[C@H]1O[C@@H](N2C=NC3=C2N=CN=C3N)[C@H](O)[C@@H]1OP(=O)([O-])[O-])[C@@H](O)C(=O)NCCC(=O)NCCS
- a 1-acyl-sn-glycero-3-phosphate (MNXM728506; chebi:57970), C4H6O7P*, charge -2, SMILES [*]C(=O)OC[C@@H](O)COP(=O)([O-])[O-]
EC numbers: 2.3.1.15 (glycerol-3-phosphate 1-O-acyltransferase)

The same reaction in each source database:
- MetaCyc RXN-1381: an acyl-CoA + sn-glycerol 3-phosphate => a 2-lysophosphatidate + coenzyme A
